Curated chemical-gene interactions, Comparative Toxicogenomics Database
Organism: Rattus norvegicus

Effects on cell and tissue processes:
- the compound results in increased negative regulation of neuron projection development, in Ganglia, Spinal, Cells, Cultured (PMID 28115644)

Compound: eribulin (MeSH C490954)
